MNXR159083: MNXR85993

Reaction: Androsta-1,4-diene-3,17-dione + NADH = androst-4-ene-3,17-dione + NAD(+)
Not balanced or not checked.

The same reaction in each source database:
- BiGG KSTD (MNXR85993): H+ + Nicotinamide adenine dinucleotide - reduced + Androsta-1,4-diene-3,17-dione = Nicotinamide adenine dinucleotide + Androst-4-ene-3,17-dione
